Receptor: PLXNA1+TREM2
Organism: Homo sapiens

Ligands in cell-cell communication lists:
SEMA6D (Semaphorin-6D): listed by Cellinker (via LIANA)